Disruption, Membrane integrity
Key event 169, AOP-Wiki

Level of organisation: Cellular
Cell type: eukaryotic cell
Component: object plasma membrane (GO:0005886), action abnormal

Part of:
- Narcosis leading to respiratory failure (AOP 35, as key event)